Organism: Bacteroides thetaiotaomicron (strain ATCC 29148 / DSM 2079 / JCM 5827 / CCUG 10774 / NCTC 10582 / VPI-5482 / E50)

Member: L-rhamnose mutarotase, gene rhaM (BT_4177), UniProt Q8A044, EC 5.1.3.32
  alpha-L-rhamnose = beta-L-rhamnose [RHEA:25584]
  Location: Cytoplasm
  Function: Involved in the anomeric conversion of L-rhamnose.
  Evidence for the pathway: by sequence model

Pathway: L-rhamnose metabolism (carbohydrate metabolism) in Bacteroides thetaiotaomicron (strain ATCC 29148 / DSM 2079 / JCM 5827 / CCUG 10774 / NCTC 10582 / VPI-5482 / E50).
